Organism: Deinococcus geothermalis (strain DSM 11300 / CIP 105573 / AG-3a)

Sub-pathway: N-acetyl-alpha-D-glucosamine 1-phosphate from alpha-D-glucosamine 6-phosphate (route II)
Step 2 of 2: Bifunctional protein GlmU, gene glmU (Dgeo_1967), UniProt Q1IWX3, EC 2.7.7.23, 2.3.1.157
  alpha-D-glucosamine 1-phosphate + acetyl-CoA = N-acetyl-alpha-D-glucosamine 1-phosphate + CoA + H(+) [RHEA:13725]
  N-acetyl-alpha-D-glucosamine 1-phosphate + UTP + H(+) = UDP-N-acetyl-alpha-D-glucosamine + diphosphate [RHEA:13509]
  Cofactors: Mg(2+)
  Location: Cytoplasm
  Evidence for the pathway: by sequence model

Sub-pathway: UDP-N-acetyl-alpha-D-glucosamine from N-acetyl-alpha-D-glucosamine 1-phosphate
Step 1 of 1: Bifunctional protein GlmU, gene glmU (Dgeo_1967), UniProt Q1IWX3, EC 2.7.7.23, 2.3.1.157
  alpha-D-glucosamine 1-phosphate + acetyl-CoA = N-acetyl-alpha-D-glucosamine 1-phosphate + CoA + H(+) [RHEA:13725]
  N-acetyl-alpha-D-glucosamine 1-phosphate + UTP + H(+) = UDP-N-acetyl-alpha-D-glucosamine + diphosphate [RHEA:13509]
  Cofactors: Mg(2+)
  Location: Cytoplasm
  Evidence for the pathway: by sequence model

Pathway: UDP-N-acetyl-alpha-D-glucosamine biosynthesis (nucleotide-sugar biosynthesis) in Deinococcus geothermalis (strain DSM 11300 / CIP 105573 / AG-3a).
